OFCC1 (Homo sapiens): relations recorded in Comparative Toxicogenomics Database
Gene-to-gene relations here were derived automatically, often by joining two papers through a shared chemical. They need not mean that one gene acts on the other.

OFCC1 is affected by CGP 52608 [PMID 28238834]; S-(1,2-dichlorovinyl)-L-cysteine [PMID 35811015]; formaldehyde [PMID 27905399]; hydralazine [PMID 17183730]; lipopolysaccharide [PMID 35811015]; paracetamol [PMID 26690555]; valproic acid [PMID 17183730].
OFCC1 is in a complex with RORA.